6 beta-galactinol
Rattus norvegicus, Comparative Toxicogenomics Database, MeSH C013536

Effects on cell and tissue processes:
- [methylmercuric chloride affects carbohydrate metabolic process] which results in increased abundance of 6 beta-galactinol, in Feces (PMID 31918252)
